Signed signalling graph, receptors to effectors. Organism: Homo sapiens.

- ADRA1D (any of ADRA1D, ADRA1B, ADRA1A, ADRA2A, ADRA2B, ADRA2C, AGTR1, EDNRA, EDNRB) activates (+) GNA11; TRPC6; GNA13
- GNA13 (any of GNA13, GNA12) activates (+) RHOA
- RHOA activates (+) ROCK1
- ROCK1 (any of ROCK1, ROCK2) inhibits (-) PPP1R12A
- Atrial natriuretic peptide activates (+) NPR1
- Brain natriuretic peptide activates (+) NPR1
- NPR1 activates (+) 3',5'-cyclic GMP
- C-Type natriuretic peptide activates (+) NPR2
- NPR2 activates (+) 3',5'-cyclic GMP
- nitric oxide activates (+) GUCY1A2
- OPRD1 activates (+) GNAI1
- ADCY1 (any of ADCY1, ADCY2, ADCY3, ADCY5, ADCY6, ADCY7, ADCY8, ADCY9, ADCY4) activates (+) 3',5'-cyclic AMP
- calcium atom activates (+) CALML6
- CALML6 (any of CALML6, CALML5, CALM1, CALM2, CALM3, CALML3) activates (+) MYLK4
- MYLK4 (any of MYLK4, MYLK, MYLK2, MYLK3) activates (+) MYL9
- ADRB1 (any of ADRB1, ADRB2, ADRB3) activates (+) GNAI1
- GNAI1 (any of GNAI1, GNAI2, GNAI3) activates (+) NOS3
- C00306 activates (+) BDKRB2
- BDKRB2 activates (+) GNAI1
- adenosine activates (+) ADORA1
- ADORA1 (any of ADORA1, ADORA3) activates (+) GNAI1
- GNAI1 (any of GNAI1, GNAI2, GNAI3) activates (+) PIK3R5
- INS activates (+) INSR
- INSR activates (+) IRS1
- IRS1 (any of IRS1, IRS4, IRS2) activates (+) PIK3R5
- PIK3R5 (any of PIK3R5, PIK3CA, PIK3CB, PIK3CD, PIK3CG, PIK3R1, PIK3R2, PIK3R3) activates (+) AKT3
- AKT3 (any of AKT3, AKT1, AKT2) activates (+) NOS3
- NOS3 activates (+) nitric oxide
- GUCY1A2 (any of GUCY1A2, GUCY1A1, GUCY1B1) activates (+) 3',5'-cyclic GMP
- 3',5'-cyclic GMP activates (+) CNGB1; guanosine 5'-monophosphate; PDE2A; PRKG1
- 3',5'-cyclic GMP inhibits (-) PDE3A
- PDE3A (any of PDE3A, PDE3B) activates (+) Angiogenesis
- PRKG1 (any of PRKG1, PRKG2) activates (+) KCNMB2; MRVI1; PPP1R12A; RGS2; ATP2A1 PLN; RAF1; BAD; CREB3; VASP; SLC8A2; ATP1B4; ATP2B1; GTF2I; PRKCE
- PRKG1 (any of PRKG1, PRKG2) inhibits (-) PLCB1; CACNA1C; TRPC6
- TRPC6 activates (+) PPP3CA
- PPP3CA (any of PPP3CA, PPP3CB, PPP3CC, PPP3R1, PPP3R2) activates (+) NFATC1 MEF2B; NFATC1 GATA4 SRF
- NFATC1 GATA4 SRF (any of NFATC1, NFATC2, NFATC3, NFATC4, GATA4, SRF) activates (+) MYH7; NPPB; TRPC6
- NFATC1 MEF2B (any of NFATC1, NFATC2, NFATC3, NFATC4, MEF2B, MEF2A, BORCS8-MEF2B, MEF2C, MEF2D) activates (+) MYH7; NPPB; TRPC6
- TRPC6 activates (+) Calcium transport
- PRKCE activates (+) KCNJ8
- KCNJ8 activates (+) Ion transport
- GTF2I (any of GTF2I, GTF2IRD1) activates (+) Transcription regulation
- ATP2B1 (any of ATP2B1, ATP2B2, ATP2B3, ATP2B4) activates (+) Calcium transport
- ATP1B4 (any of ATP1B4, ATP1A1, ATP1A2, ATP1A3, ATP1A4, ATP1B1, ATP1B2, ATP1B3, FXYD2) activates (+) Ion transport
- SLC8A2 (any of SLC8A2, SLC8A1, SLC8A3) activates (+) Calcium transport
- CREB3 (any of CREB3, CREB1, ATF2, ATF6B, CREB3L4, ATF4, CREB3L2, CREB3L3, CREB3L1, CREB5) activates (+) Unfolded protein response / Host-virus interaction / Transcription regulation / Biological rhythms
- BAD activates (+) Apoptosis
- RAF1 activates (+) MAP2K1
- MAP2K1 (any of MAP2K1, MAP2K2) activates (+) MAPK1
- MAPK1 (any of MAPK1, MAPK3) activates (+) Host-virus interaction
- ATP2A1 PLN (any of ATP2A1, ATP2A2, ATP2A3, PLN) activates (+) Calcium transport
- RGS2 inhibits (-) GNA11
- GNA11 (any of GNA11, GNAQ) activates (+) PLCB1
- PLCB1 (any of PLCB1, PLCB2, PLCB3, PLCB4) activates (+) 1D-myo-inositol 1,4,5-trisphosphate
- 1D-myo-inositol 1,4,5-trisphosphate activates (+) ITPR1
- PPP1R12A (any of PPP1R12A, PPP1CA, PPP1CB, PPP1CC) inhibits (-) MYL9
- MRVI1 inhibits (-) ITPR1
- ITPR1 (any of ITPR1, ITPR2, ITPR3) activates (+) Calcium transport
- KCNMB2 (any of KCNMB2, KCNU1, KCNMB3, KCNMB4, KCNMA1, KCNMB1) inhibits (-) CACNA1C
- CACNA1C (any of CACNA1C, CACNA1D, CACNA1F, CACNA1S) activates (+) Calcium transport
- CNGB1 (any of CNGB1, CNGA1) activates (+) Ion transport
- hydrogen peroxide activates (+) PRKCE
- PRKCE inhibits (-) PPIF
- PPIF (any of PPIF, SLC25A4, SLC25A5, SLC25A6, VDAC1, VDAC2, VDAC3, SLC25A31) activates (+) Necrosis / Transport / Ion transport

Genes (166): ADCY1, ADCY2, ADCY3, ADCY4, ADCY5, ADCY6, ADCY7, ADCY8, ADCY9, ADORA1, ADORA3, ADRA1A, ADRA1B, ADRA1D, ADRA2A, ADRA2B, ADRA2C, ADRB1, ADRB2, ADRB3, AGTR1, AKT1, AKT2, AKT3, ATF2, ATF4, ATF6B, ATP1A1, ATP1A2, ATP1A3, ATP1A4, ATP1B1, ATP1B2, ATP1B3, ATP1B4, ATP2A1, ATP2A2, ATP2A3, ATP2B1, ATP2B2, ATP2B3, ATP2B4, BAD, BDKRB2, BORCS8-MEF2B, CACNA1C, CACNA1D, CACNA1F, CACNA1S, CALM1, CALM2, CALM3, CALML3, CALML5, CALML6, CNGA1, CNGB1, CREB1, CREB3, CREB3L1, CREB3L2, CREB3L3, CREB3L4, CREB5, EDNRA, EDNRB, FXYD2, GATA4, GNA11, GNA12, GNA13, GNAI1, GNAI2, GNAI3, GNAQ, GTF2I, GTF2IRD1, GUCY1A1, GUCY1A2, GUCY1B1, INS, INSR, IRAG1, IRS1, IRS2, IRS4, ITPR1, ITPR2, ITPR3, KCNJ8, KCNMA1, KCNMB1, KCNMB2, KCNMB3, KCNMB4, KCNU1, MAP2K1, MAP2K2, MAPK1, MAPK3, MEF2A, MEF2B, MEF2C, MEF2D, MYH7, MYL9, MYLK, MYLK2, MYLK3, MYLK4, NFATC1, NFATC2, NFATC3, NFATC4, NOS3, NPPB, NPR1, NPR2, OPRD1, PDE2A, PDE3A, PDE3B, PIK3CA, PIK3CB, PIK3CD, PIK3CG, PIK3R1, PIK3R2, PIK3R3, PIK3R5, PLCB1, PLCB2, PLCB3, PLCB4, PLN, PPIF, PPP1CA, PPP1CB, PPP1CC, PPP1R12A, PPP3CA, PPP3CB, PPP3CC, PPP3R1, PPP3R2, PRKCE, PRKG1, PRKG2, RAF1, RGS2, RHOA, ROCK1, ROCK2, SLC25A31, SLC25A4, SLC25A5, SLC25A6, SLC8A1, SLC8A2, SLC8A3, SRF, TRPC6, VASP, VDAC1, VDAC2, VDAC3

Pathway: cGMP-PKG signaling pathway